MNXR156596: EX M00021

Reaction: (13Z,16Z)-docosadienoic acid (MNXM1364555) [side 1] = (13Z,16Z)-docosadienoic acid (MNXM1364555) [side 2]
Mass and charge balanced. Transport between compartments.
Compounds:
- (13Z,16Z)-docosadienoic acid (MNXM1364555; chebi:75117), C22H40O2, charge 0, SMILES CCCCC/C=C\C/C=C\CCCCCCCCCCCC(=O)O

The same reaction in each source database:
- BiGG EX_M00021_e (EX M00021): 13Z,16Z-Docosadienoic Acid [model boundary] = 13Z,16Z-Docosadienoic Acid [extracellular]
- BiGG HMR_0432 (HMR 0432): 13Z,16Z-Docosadienoic Acid [cytosol] = 13Z,16Z-Docosadienoic Acid [extracellular]
- VMH HMR_0432: 13Z,16Z-docosadienoic acid [extracellular] => 13Z,16Z-docosadienoic acid [cytosol]
- VMH HMR_9743: 13Z,16Z-docosadienoic acid [lysosome] => 13Z,16Z-docosadienoic acid [cytosol]
